NAD salvage 1 (Mouse)
Organism: Mus musculus
Type: Gene Ontology causal activity model

Activities:
1. nicotinamide phosphoribosyltransferase activity, enabled by Nampt [direct assay: PMID 15381699, PMID 25223558]
   nicotinamide => NMN(-)
   occurs in: cytosol [PMID 28752046]
   part of: NAD+ biosynthetic process via the salvage pathway (part of NADP+ biosynthetic process (primary output NADP(3-)); primary output NAD(1-); primary input nicotinamide) [PMID 15381699]
2. nicotinamide-nucleotide adenylyltransferase activity, enabled by Nmnat2 (located in extrinsic component of membrane (part of transport vesicle)) [mutant phenotype: PMID 38282024]
   NMN(-) => NAD(1-)
   occurs in: cytosol [PMID 38282024]
   part of: NAD+ biosynthetic process via the salvage pathway (part of NADP+ biosynthetic process (primary output NADP(3-)); primary output NAD(1-); primary input nicotinamide) [PMID 38282024]
3. NAD+ kinase activity, enabled by Nadk [mutant phenotype: PMID 33928788]
   NAD(1-) => NADP(3-)
   occurs in: cytosol [PMID 28923496]
   part of: NADP+ biosynthetic process (primary output NADP(3-)) [PMID 33928788]
4. NAD+ synthase (glutamine-hydrolyzing) activity, enabled by Nadsyn1 [direct assay, mutant phenotype: PMID 25423279, PMID 38357931]
   deamido-NAD(2-) => NAD(1-)
   occurs in: cytosol [PMID 25423279, PMID 38357931]

Gene products: Nadk, Nadsyn1, Nampt, Nmnat2